phenylcyclohexane
Mus musculus, Comparative Toxicogenomics Database, MeSH C035822

Interactions in context:
- [S-8 fuel co-treated with Benzene co-treated with Toluene co-treated with ethylbenzene co-treated with Xylenes co-treated with pseudocumene co-treated with Naphthalenes co-treated with phenylcyclohexane] results in increased expression of PTGS2 mRNA (PMID 17890764)
